BRINP1: pathway-derived functional interactions
Reactome functional interaction network. Organism: Homo sapiens.

BRINP1 is acted on by [expression control] REST.